Organism: Escherichia coli K-12 MG1655
Source: ECMDB

Proteins:
Leucine-responsive regulatory protein (lrp, b0889, P0ACJ0)

Metabolites:
L-Leucine

Pathway: Operon: acetolactate synthase III inactivation (PW001882)